Pathway: peptidoglycan biosynthesis
Organism: Paramagnetospirillum magneticum (strain ATCC 700264 / AMB-1) (Magnetospirillum magneticum)

Class: Cell wall biogenesis

Member: D-alanine--D-alanine ligase, gene ddl (amb3851), UniProt Q2W0H0, EC 6.3.2.4
  2 D-alanine + ATP = D-alanyl-D-alanine + ADP + phosphate + H(+) [RHEA:11224]
  Cofactors: Mg(2+), Mn(2+)
  Location: Cytoplasm
  Evidence for the pathway: by sequence model
Member: Phospho-N-acetylmuramoyl-pentapeptide-transferase, gene mraY (amb3845), UniProt Q2W0H6, EC 2.7.8.13
  UDP-N-acetyl-alpha-D-muramoyl-L-alanyl-gamma-D-glutamyl-meso-2,6-diaminopimeloyl-D-alanyl-D-alanine + di-trans,octa-cis-undecaprenyl phosphate = di-trans,octa-cis-undecaprenyl diphospho-N-acetyl-alpha-D-muramoyl-L-alanyl-D-glutamyl-meso-2,6-diaminopimeloyl-D-alanyl-D-alanine + UMP [RHEA:28386]
  Cofactors: Mg(2+)
  Location: Cell inner membrane; Multi-pass membrane protein
  Function: Catalyzes the initial step of the lipid cycle reactions in the biosynthesis of the cell wall peptidoglycan: transfers peptidoglycan precursor phospho-MurNAc-pentapeptide from UDP-MurNAc-pentapeptide onto the lipid carrier undecaprenyl phosphate, yielding undecaprenyl-pyrophosphoryl-MurNAc-pentapeptide, known as lipid I.
  Evidence for the pathway: by sequence model
Member: UDP-N-acetylglucosamine 1-carboxyvinyltransferase, gene murA (amb1982), UniProt Q2W5T9, EC 2.5.1.7
  phosphoenolpyruvate + UDP-N-acetyl-alpha-D-glucosamine = UDP-N-acetyl-3-O-(1-carboxyvinyl)-alpha-D-glucosamine + phosphate [RHEA:18681]
  Location: Cytoplasm
  Function: Cell wall formation. Adds enolpyruvyl to UDP-N-acetylglucosamine.
  Evidence for the pathway: by sequence model
Member: UDP-N-acetylenolpyruvoylglucosamine reductase, gene murB (amb3850), UniProt Q2W0H1, EC 1.3.1.98
  UDP-N-acetyl-alpha-D-muramate + NADP(+) = UDP-N-acetyl-3-O-(1-carboxyvinyl)-alpha-D-glucosamine + NADPH + H(+) [RHEA:12248]
  Cofactors: FAD
  Location: Cytoplasm
  Evidence for the pathway: by sequence model
Member: UDP-N-acetylmuramate--L-alanine ligase, gene murC (amb3849), UniProt Q2W0H2, EC 6.3.2.8
  UDP-N-acetyl-alpha-D-muramate + L-alanine + ATP = UDP-N-acetyl-alpha-D-muramoyl-L-alanine + ADP + phosphate + H(+) [RHEA:23372]
  Location: Cytoplasm
  Function: Cell wall formation.
  Evidence for the pathway: by sequence model
Member: UDP-N-acetylmuramoylalanine--D-glutamate ligase, gene murD (amb3846), UniProt Q2W0H5, EC 6.3.2.9
  UDP-N-acetyl-alpha-D-muramoyl-L-alanine + D-glutamate + ATP = UDP-N-acetyl-alpha-D-muramoyl-L-alanyl-D-glutamate + ADP + phosphate + H(+) [RHEA:16429]
  Location: Cytoplasm
  Function: Cell wall formation. Catalyzes the addition of glutamate to the nucleotide precursor UDP-N-acetylmuramoyl-L-alanine (UMA).
  Evidence for the pathway: by sequence model
Member: UDP-N-acetylglucosamine--N-acetylmuramyl-(pentapeptide) pyrophosphoryl-undecaprenol N-acetylglucosamine transferase, gene murG (amb3848), UniProt Q2W0H3, EC 2.4.1.227
  di-trans,octa-cis-undecaprenyl diphospho-N-acetyl-alpha-D-muramoyl-L-alanyl-D-glutamyl-meso-2,6-diaminopimeloyl-D-alanyl-D-alanine + UDP-N-acetyl-alpha-D-glucosamine = di-trans,octa-cis-undecaprenyl diphospho-[N-acetyl-alpha-D-glucosaminyl-(1->4)]-N-acetyl-alpha-D-muramoyl-L-alanyl-D-glutamyl-meso-2,6-diaminopimeloyl-D-alanyl-D-alanine + UDP + H(+) [RHEA:31227]
  Location: Cell inner membrane; Peripheral membrane protein; Cytoplasmic side
  Function: Cell wall formation. Catalyzes the transfer of a GlcNAc subunit on undecaprenyl-pyrophosphoryl-MurNAc-pentapeptide (lipid intermediate I) to form undecaprenyl-pyrophosphoryl-MurNAc-(pentapeptide)GlcNAc (lipid intermediate II).
  Evidence for the pathway: by sequence model
